# hsa-miR-6736-5p

Organism: Mus musculus
Source: miRTarBase
Content: experimentally tested microRNA to target interactions; genes are those of the organism named

Weak evidence from HITS-CLIP聽, PMID 24038734 (2):
- Ing5 (inhibitor of growth family, member 5)
- Vma22 (vacuolar ATPase assembly factor VMA22)
